LPAR5: pathway-derived functional interactions
Reactome functional interaction network. Organism: Homo sapiens.

LPAR5 is acted on by [catalysis, shared input] CYSLTR1, CYSLTR2.
LPAR5 is functionally linked, without direction, to [same complex, shared input] GNA11, GNA14, GNA15, GNAI1, GNAI2, GNAI3, GNAQ, GNAT3, GNB1, GNG2.
LPAR5 is inhibited by (-) [inhibition] GPSM1, GPSM3.